Type: protein
Organism: Homo sapiens

Targets:
- [this protein] is a component of NLI/Lmx1.1/Isl1 (complex). PMID 9452425
- [this protein] up-regulates the activity of POLR2A by dephosphorylation at Ser1738, Ser1651, Ser1724, Ser1665, Ser1647, Ser1766, Ser1668, Ser1616, Ser1693, Ser1644, Ser1735, Ser1787, Ser1721, Ser1784, Ser1619, Ser1654, Ser1626, Ser1717, Ser1672, Ser1763, Ser1696, Ser1714, Ser1675, Ser1623. PMID 22137580, PMID 17157258
- [this protein] up-regulates the activity of PRKDC by dephosphorylation. PMID 32764831
- [this protein] up-regulates the activity of SMAD3 by dephosphorylation at Ser213, Ser204, Ser208. PMID 17035229
- [this protein] down-regulates the activity of SMAD1 by dephosphorylation at Ser187, Ser214, Ser206, Ser195. PMID 17085434
- [this protein] down-regulates SMAD1 by dephosphorylation. PMID 16882717
- [this protein] down-regulates the activity of SMAD2 by dephosphorylation at Ser245, Ser250, Thr220, Ser255. PMID 17035229
- [this protein] down-regulates the activity of TWIST1 by dephosphorylation at Ser68. PMID 26975371

Regulator: CTDSP1
Identifier: Q9GZU7
Protein name: Carboxy-terminal domain RNA polymerase II polypeptide A small phosphatase 1